samarium oxide
Homo sapiens, Comparative Toxicogenomics Database, MeSH C120592

Effects on cell and tissue processes:
- samarium oxide results in decreased ATP biosynthetic process, in Epithelial Cells, Cell Line, Tumor (PMID 27255187)
- samarium oxide results in increased cell death, in Epithelial Cells, Cell Line, Tumor (PMID 27255187)
- samarium oxide results in increased reactive oxygen species biosynthetic process, in Human Umbilical Vein Endothelial Cells (PMID 27255187)
